S-(acetaldehyde)-L-cysteine (cpd39084) in ModelSEED biochemistry

formula C5H9NO3S, charge 0; SMILES [NH3+][C@@H](CSCC=O)C(=O)[O-]; InChIKey DRZHETASIKUFOK-BYPYZUCNSA-N

ChEBI 156378

Formed in:
- H2O + NAD + 2-aminoethylcysteine <=> NADH + NH3 + H+ + S-(acetaldehyde)-L-cysteine (rxn55811)
Consumed in:
- S-(acetaldehyde)-L-cysteine => H2O + H+ + (4S)-5,6-dihydro-4H-1,3-thiazine-4-carboxylate (rxn55812)